PaoABC aldehyde oxidoreductase, 2Fe-2S subunit (paoA, PA1931)

Organism: Pseudomonas aeruginosa PAO1
General function: oxidation-reduction process
Specific function: electron carrier activity, iron-sulfur cluster binding, 2 iron, 2 sulfur cluster binding, oxidoreductase activity, metal ion binding

Metabolites
Hydrogen ion; Hypoxanthine; NAD; NADH; Uric acid; Water; Xanthine

Gene Ontology
Function: electron carrier activity; iron-sulfur cluster binding; 2 iron, 2 sulfur cluster binding; oxidoreductase activity; metal ion binding
Process: oxidation-reduction process